Organism: Enterobacter sp. 638
Source: RegPrecise 3
Regulator type: Transcription factor
Size: 1 genes in 1 operons
Method: comparative genomics reconstruction; positions are relative to the first gene's start codon

Regulated operons:
- PF00583. Site: CGTGGTACCAC-(13)-TGTGGATCTTC-(2)-GTGGGGCCACA at -90 (score 11.4). Genes: PF00583 (Ent638_0936): GCN5-related N-acetyltransferase (GNAT) domain.

Regulon: PdxW regulon
Biological process: Pyridoxine/pyridoxal homeostasis
Effector: Pyridoxal-5-phosphate
Regulator family: GntR/MocR
Regulator locus tag: Ent638_0937
Regulog: PdxW - Enterobacteriales
